hsa-miR-4443
Mus musculus, miRTarBase

Content: experimentally tested microRNA to target interactions; genes are those of the organism named

Weak evidence from HITS-CLIP聽, PMID 24038734 (1):
- Cd99 (CD99 antigen)
